BytZ, N-methyltransferase (MITE MITE0000420; genpept UID85537.1)

Organism: Pyxidicoccus fallax
Cluster: Myxarylin (MIBiG BGC0002631)
Cofactors: SAM
BytZ encodes a putative S-adenosyl-methionine (SAM)-dependent methyltransferase proposed to catalyze N-terminal methylation after the removal of the leader peptide to produce myxarylin

Reaction 1: methylation. BytZ catalyzes N-terminal methylation of the mature cyclized peptide.
  CC(C)C[C@@H]1NC(=O)[C@@H](N)Cc2ccc(O)c(c2)-n2cncc2C[C@@H](C(=O)O)NC1=O => CN[C@H]1Cc2ccc(O)c(c2)-n2cncc2C[C@@H](C(=O)O)NC(=O)[C@H](CC(C)C)NC1=O
  reaction SMARTS: [#7:1]/[#6@@:2]1-[#6:30](=[#8:31])-[#7:29]-[#6@@:24](\[#6:25]-[#6:26](-[#6:28])-[#6:27])-[#6:22](=[#8:23])-[#7:21]-[#6@:17](/[#6:18](-[#8:20])=[#8:19])-[#6:16]-[#6:15]2:[#7:11](:[#6:12]:[#7:13]:[#6:14]:2)-[#6:9]2:[#6:10]:[#6:4](:[#6:5]:[#6:6]:[#6:7]:2-[#8:8])-[#6:3]-1>>[#6]-[#7:1]/[#6@@:2]1-[#6:30](=[#8:31])-[#7:29]-[#6@@:24](\[#6:25]-[#6:26](-[#6:28])-[#6:27])-[#6:22](=[#8:23])-[#7:21]-[#6@:17](/[#6:18](-[#8:20])=[#8:19])-[#6:16]-[#6:15]2:[#7:11](:[#6:12]:[#7:13]:[#6:14]:2)-[#6:9]2:[#6:10]:[#6:4](:[#6:5]:[#6:6]:[#6:7]:2-[#8:8])-[#6:3]-1
  evidence: Heterologous expression, Inference from genomic data and chemical structure; doi:10.3390/molecules26247483, doi:10.1021/jacs.5c17257

References: doi:10.3390/molecules26247483, doi:10.1021/jacs.5c17257